A human gene variant entry

Variations
  mutations; OmimVar: 160781

Networks
  Cytoskeleton in muscle cells (nt06539)

Diseases
  Hypertrophic cardiomyopathy (H00292)
  Myofibrillar myopathies (H00595)

The variant described above: MYL2 mutation
KEGG variant 4633v1, Homo sapiens
Type: Loss of function
Gene: MYL2  myosin light chain 2

References
  Kabaeva ZT et al. Systematic analysis of the regulatory and essential myosin light chain genes: genetic variants and mutations in hypertrophic cardiomyopathy. Eur J Hum Genet 10:741-8 (2002) PMID:12404107
